4,4'-Diaponeurosporen-4-al (cpd21081) in ModelSEED biochemistry

formula C30H40O, charge 0, mass 416.0; SMILES CC(C)=CCC/C(C)=C/C=C/C(C)=C/C=C/C=C(C)/C=C/C=C(C)/C=C/C=C(\C)C=O; InChIKey XDVAYNOICRRSLG-ZVLLIQJTSA-N

Synonyms: (2E,4E,6E,8E,10E,12E,14E,16E,18E)-2,6,10,15,19,23-hexamethyltetracosa-2,4,6,8,10,12,14,16,18,22-decaenal; 4,4'-diaponeurosporen-1-al; 4,4'-diaponeurosporenal

KEGG C19839; MetaCyc CPD-9912; ChEBI 79065

Formed in:
- 2 O2 + 2 AH2 + 4,4'-Diaponeurosporene <=> 3 H2O + 2 A + 4,4'-Diaponeurosporen-4-al (rxn16575, EC 1.14.99.44)
- O2 + 4,4'-Diaponeurosporene + Donor-H2 <=> H2O + 4,4'-Diaponeurosporen-4-al + Acceptor (rxn25489, EC 1.14.99.-)
- 4,4'-diaponeurosporen-1,1-diol <=> H2O + 4,4'-Diaponeurosporen-4-al (rxn40979)
- 2 O2 + 4,4'-Diaponeurosporene + 2 Donor-H2 <=> 3 H2O + 4,4'-Diaponeurosporen-4-al + 2 Acceptor (rxn44781, EC 1.14.99.M5)
- 2 O2 + 4 H+ + 4,4'-Diaponeurosporene + 2 Donor-H2 <=> 3 H2O + 4,4'-Diaponeurosporen-4-al + 2 Sulfur-Acceptors (rxn54028)
Consumed in:
- O2 + AH2 + 4,4'-Diaponeurosporen-4-al <=> H2O + A + 4,4'-Diaponeurosporenic acid (rxn16576, EC 1.14.99.44)
- H2O + NAD + 4,4'-Diaponeurosporen-4-al => NADH + 2 H+ + 4,4'-Diaponeurosporenic acid (rxn25490, EC 1.1.1.-, 1.2.1.M7)